Biosynthesis of yersiniabactin in Escherichia coli

Organism: Escherichia coli (NCBI taxon 562)
Biosynthetic class: NRPS, Type I; PKS
Locus: AM236324.1
Annotation: completeness unknown, quality questionable.

Compounds
yersiniabactin: C21H27N3O4S3, 481.1164 Da; SMILES C[C@@]1(CSC(=N1)C(C)(C)[C@@H]([C@@H]2CSC(N2)[C@H]3CS/C(=C/4\C=CC=CC4=O)/N3)O)C(=O)O; bioactivity: siderophore; database ids pubchem:5462519

Genes, in cluster order
eco2001 (CAJ87567.1; 160 aa, + strand): hypothetical protein
eco2002 (CAJ87568.1; 243 aa, + strand): hypothetical protein
eco2003 (CAJ87569.1; 894 aa, - strand): hypothetical protein
eco2004 (CAJ87570.1; 167 aa, - strand): hypothetical protein
eco2005 (CAJ87571.1; 292 aa, + strand): hypothetical protein
eco2006 (CAJ87572.1; 83 aa, - strand): hypothetical protein
eco2007 (CAJ87573.1; 244 aa, + strand): putative DNA-binding protein
eco2008 (CAJ87574.1; 266 aa, + strand): hypothetical protein
eco2009 (CAJ87575.1; 159 aa, + strand): hypothetical protein
c2411 (eco2010, CAJ87576.1; 134 aa, + strand): DNA-binding protein H-NS
eco2011 (CAJ87577.1; 126 aa, - strand): hypothetical protein
eco2012 (CAJ87578.1; 80 aa, - strand): hypothetical protein
eco2013 (CAJ87579.1; 84 aa, - strand): hypothetical protein
eco2014 (CAJ87580.1; 100 aa, - strand): hypothetical protein
ECs3513 (eco2015, CAJ87581.1; 72 aa, - strand): ECs3513 protein
eco2016 (CAJ87582.1; 297 aa, - strand): hypothetical protein
yeeI (eco2017, CAJ87583.1; 265 aa, + strand): putative YeeI protein
int (eco2018, CAJ87584.1; 420 aa, + strand): putative prophage P4 integrase. predicted role: other
ybtS (eco2019, CAJ87585.1; 434 aa, - strand): putative anthranilate synthase. predicted role: biosynthetic; domains SalSyn
ybtX (eco2020, CAJ87586.1; 426 aa, - strand): putative cytoplasmic transmembrane protein. predicted role: transport
ybtQ (eco2021, CAJ87587.1; 600 aa, - strand): putative ABC transporter protein. predicted role: transport
ybtP (eco2022, CAJ87588.1; 600 aa, - strand): putative inner membrane ABC-transporter. predicted role: transport
ybtA (eco2023, CAJ87589.1; 319 aa, + strand): putative AraC type regulator. predicted role: regulatory
irp2_HMWP2 (eco2024, CAJ87590.1; 2035 aa, + strand): putative peptide synthase. predicted role: biosynthetic; domain order PP-binding - Heterocyclization - AMP-binding - PCP - Heterocyclization - PCP
irp1_HMWP1 (eco2025, CAJ87591.1; 3163 aa, + strand): putative peptide/polyketide synthetase. predicted role: biosynthetic; domain order PKS_KS(Hybrid-KS) - PKS_AT - cMT - PKS_KR - PKS_PP - Heterocyclization - cMT - PCP - Thioesterase
eco2026 (CAJ87592.1; 366 aa, + strand): hypothetical protein. predicted role: other
ybtT (eco2027, CAJ87593.1; 262 aa, + strand): putative thioesterase. predicted role: biosynthetic, additional; domain order Thioesterase
ybtE (eco2028, CAJ87594.1; 525 aa, + strand): 2,3-dihydroxybenzoate-AMP ligase. predicted role: biosynthetic, additional; domain order AMP-binding
psn (eco2029, CAJ87595.1; 673 aa, + strand): putative pesticin receptor. predicted role: transport
eco2030 (CAJ87596.1; 268 aa, + strand): hypothetical protein
eco2031 (CAJ87597.1; 652 aa, + strand): hypothetical protein
eco2032 (CAJ87598.1; 350 aa, - strand): hypothetical protein. predicted role: biosynthetic, additional; domains Glyco_transf_9
shiA (eco2033, CAJ87599.1; 438 aa, + strand): putative transport protein, shikimate. predicted role: transport
amn (eco2034, CAJ87600.1; 484 aa, + strand): putative AMP nucleosidase
eco2035 (CAJ87601.1; 238 aa, + strand): hypothetical protein
eco2036 (CAJ87602.1; 547 aa, - strand): hypothetical protein. predicted role: transport
cbl (eco2037, CAJ87603.1; 316 aa, - strand): putative transcriptional regulator. predicted role: regulatory
nac (eco2038, CAJ87604.1; 305 aa, - strand): putative nitrogen assimilation regulatory protein. predicted role: regulatory
erfK (eco2039, CAJ87605.1; 311 aa, - strand): putative exported protein ErfK
cobT (eco2040, CAJ87606.1; 357 aa, - strand): putative dimethylbenzimidazol phosphoribosyltransferase
cobS (eco2041, CAJ87607.1; 247 aa, - strand): putative cobalamin synthase
cobU (eco2042, CAJ87608.1; 181 aa, - strand): putative cobinamide kinase/cobinamide phosphate guanylyltransferase
cbiG (eco2043; 145 aa, - strand)
pocR (eco2044, CAJ87610.1; 304 aa, - strand): putative regulatory protein PocR. predicted role: regulatory
pduF (eco2045, CAJ87611.1; 269 aa, - strand): putative propanediol diffusion facilitator
pduA (eco2046, CAJ87612.1; 94 aa, + strand): putative propanediol utilization protein PduA
pduB (eco2047, CAJ87613.1; 270 aa, + strand): putative propanediol utilization protein PduB
pduC (eco2048, CAJ87614.1; 554 aa, + strand): putative glycerol dehydratase large subunit
pduD (eco2049, CAJ87615.1; 222 aa, + strand): putative diol dehydratase medium subunit
pduE (eco2050, CAJ87616.1; 172 aa, + strand): putative diol dehydratase small subunit
pduG (eco2051, CAJ87617.1; 610 aa, + strand): PduG protein
pduH (eco2052, CAJ87618.1; 116 aa, + strand): PduH protein
pduJ (eco2053, CAJ87619.1; 91 aa, + strand): putative propanediol utilization protein PduJ
pduK (eco2054, CAJ87620.1; 140 aa, + strand): putative propanediol utilization protein PduK
pduL (eco2055, CAJ87621.1; 210 aa, + strand): PduL protein
pduM (eco2056, CAJ87622.1; 163 aa, + strand): PduM protein
pduN (eco2057, CAJ87623.1; 91 aa, + strand): putative propanediol utilization protein PduN
pduO (eco2058, CAJ87624.1; 335 aa, + strand): PduO protein
pduP (eco2059, CAJ87625.1; 461 aa, + strand): putative CoA-dependent propionaldehyde dehydrogenase. predicted role: biosynthetic, additional; domains Aldedh
pduQ (eco2060, CAJ87626.1; 370 aa, + strand): putative propanol dehydrogenase. predicted role: biosynthetic, additional; domains Fe-ADH
pduS (eco2061, CAJ87627.1; 447 aa, + strand): putative cobalamine reductase
pduT (eco2062, CAJ87628.1; 184 aa, + strand): putative propanediol utilization protein PduT
pduU (eco2063, CAJ87629.1; 116 aa, + strand): putative propanediol utilization protein PduU
pduV (eco2064, CAJ87630.1; 147 aa, + strand): putative propanediol utilization protein PduV
eco2065 (CAJ87631.1; 131 aa, - strand): hypothetical protein
eco2066 (CAJ87632.1; 352 aa, - strand): hypothetical protein
sbmC (eco2067, CAJ87633.1; 157 aa, - strand): putative DNA gyrase inhibitory protein
ECs2812 (eco2068, CAJ87634.1; 335 aa, - strand): putative penicillin binding protein 6b

References: PMID 17049458